MNXR171653: nepetalactol:NAD+ 1-oxidoreductase

Reaction: NADH (MNXM10) + H(+) (MNXM1) + cis-trans-nepetalactone (MNXM725058) = cis-trans-nepetalactol (MNXM735328) + NAD(+) (MNXM8)
Mass and charge balanced.
EC numbers: 1.1.1.419 (nepetalactol dehydrogenase)

The same reaction in each source database:
- KEGG R12484 (nepetalactol:NAD+ 1-oxidoreductase): cis-trans-Nepetalactol + NAD+ <=> Nepetalactone cis-trans-form + NADH + H+
- MetaCyc RXN-20747: (+)-cis,trans-nepetalactol + NAD+ => (+)-cis,trans-nepetalactone + NADH + H+
- Rhea 61428: cis-trans-nepetalactol + NAD(+) = cis-trans-nepetalactone + NADH + H(+)
